MNXR206293: reaction in the MetaNetX namespace

Reaction: 1-Hexadecenoylglycerophosphoethanolamine (C16:1 Pe, Delta 9) [side 1] + H(+) [side 2] + ADP [side 2] + phosphate [side 2] = 1-Hexadecenoylglycerophosphoethanolamine (C16:1 Pe, Delta 9) [side 2] + ATP [side 2] + H2O [side 2]
Mass and charge balanced. Transport between compartments.
Compounds:
- 1-Hexadecenoylglycerophosphoethanolamine (C16:1 Pe, Delta 9) (MNXM1560718; vmhM:pe161_hs), C21H42NO7P, charge 0, SMILES CCCCCCC=CCCCCCCCC(=O)OCC(O)COP(=O)(O)OCCN
- H(+) (MNXM1; mnx:PROTON), H, charge 1, SMILES [H+]
- ADP (MNXM40333; chebi:456216), C10H12N5O10P2, charge -3, SMILES NC1=NC=NC2=C1N=CN2[C@@H]1O[C@H](COP(=O)([O-])OP(=O)([O-])[O-])[C@@H](O)[C@H]1O
- phosphate (MNXM9; chebi:43474), HO4P, charge -2, SMILES [H]OP(=O)([O-])[O-]
- ATP (MNXM3; chebi:30616), C10H12N5O13P3, charge -4, SMILES NC1=NC=NC2=C1N=CN2[C@@H]1O[C@H](COP(=O)([O-])OP(=O)([O-])OP(=O)([O-])[O-])[C@@H](O)[C@H]1O
- H2O (WATER; mnx:WATER), H2O, charge 0, SMILES [H]O[H]

The same reaction in each source database:
- VMH PE161_HSABCt: Water [cytosol] + ATP [cytosol] + 1-Hexadecenoylglycerophosphoethanolamine (C16:1 Pe, Delta 9) [cytosol] => h [cytosol] + ADP [cytosol] + hydrogenphosphate [cytosol] + 1-Hexadecenoylglycerophosphoethanolamine (C16:1 Pe, Delta 9) [extracellular]
